Dexamethasone (part 2 of 7)
Rattus norvegicus, Comparative Toxicogenomics Database, MeSH D003907

- Quercetin affects the reaction [Hydrogen Peroxide affects the reaction [[beta-glycerophosphoric acid co-treated with Ascorbic Acid co-treated with Dexamethasone] affects the expression of BGLAP mRNA]] (PMID 27028516)
- [Simvastatin co-treated with Dexamethasone] results in increased expression of BGLAP (PMID 19216230)
- Testosterone inhibits the reaction [Dexamethasone results in decreased expression of BHLHE41 mRNA] (PMID 20032058)
- Testosterone inhibits the reaction [Dexamethasone results in increased expression of BIRC3 mRNA] (PMID 20032058)
- Dexamethasone inhibits the reaction [[Ascorbic Acid co-treated with beta-glycerophosphoric acid] results in increased expression of BMP2 protein] (PMID 27387537)
- ginsenoside Rg3 inhibits the reaction [Dexamethasone inhibits the reaction [[Ascorbic Acid co-treated with beta-glycerophosphoric acid] results in increased expression of BMP2 protein]] (PMID 27387537)
- ginsenoside Rg3 inhibits the reaction [Dexamethasone results in decreased expression of BMP2 mRNA] (PMID 27387537)
- ginsenoside Rg3 inhibits the reaction [Dexamethasone results in decreased expression of BMP2 protein] (PMID 27387537)
- NOG protein inhibits the reaction [ginsenoside Rg3 inhibits the reaction [Dexamethasone inhibits the reaction [[Ascorbic Acid co-treated with beta-glycerophosphoric acid] results in increased expression of BMP2 protein]]] (PMID 27387537)
- Dexamethasone inhibits the reaction [[Ascorbic Acid co-treated with beta-glycerophosphoric acid] results in increased expression of BMPR1A protein] (PMID 27387537)
- ginsenoside Rg3 inhibits the reaction [Dexamethasone inhibits the reaction [[Ascorbic Acid co-treated with beta-glycerophosphoric acid] results in increased expression of BMPR1A protein]] (PMID 27387537)
- ginsenoside Rg3 inhibits the reaction [Dexamethasone results in decreased expression of BMPR1A mRNA] (PMID 27387537)
- ginsenoside Rg3 inhibits the reaction [Dexamethasone results in decreased expression of BMPR1A protein] (PMID 27387537)
- NOG protein inhibits the reaction [ginsenoside Rg3 inhibits the reaction [Dexamethasone inhibits the reaction [[Ascorbic Acid co-treated with beta-glycerophosphoric acid] results in increased expression of BMPR1A protein]]] (PMID 27387537)
- Testosterone inhibits the reaction [Dexamethasone results in decreased expression of C1QTNF3 mRNA] (PMID 20032058)
- Dexamethasone promotes the reaction [Ethinyl Estradiol results in increased expression of C3 mRNA] (PMID 11566438)
- Testosterone inhibits the reaction [Dexamethasone results in increased expression of C4A mRNA] (PMID 20032058)
- Testosterone inhibits the reaction [Dexamethasone results in decreased expression of CA4 mRNA] (PMID 20032058)
- Dexamethasone inhibits the reaction [Nitroglycerin results in increased expression of CALCA mRNA] (PMID 14729435)
- Testosterone inhibits the reaction [Dexamethasone results in decreased expression of CAMK4 mRNA] (PMID 20032058)
- Testosterone inhibits the reaction [Dexamethasone results in increased expression of CAPN2 mRNA] (PMID 20032058)
- PPARG protein inhibits the reaction [Dexamethasone results in increased cleavage of CASP1 protein] (PMID 38286393)
- Active Hexose Correlated Compound inhibits the reaction [Dexamethasone results in increased activity of CASP3 protein] (PMID 11137978)
- caffeic acid phenethyl ester inhibits the reaction [Dexamethasone results in increased activity of CASP3 protein] (PMID 28363435)
- Dexamethasone inhibits the reaction [Arsanilic Acid results in increased cleavage of CASP3 protein] (PMID 30628712)
- Dexamethasone inhibits the reaction [Arsanilic Acid results in increased expression of CASP3 mRNA] (PMID 30628712)
- Dexamethasone inhibits the reaction [Camptothecin results in increased activity of CASP3 protein] (PMID 19339209)
- Dexamethasone inhibits the reaction [Doxorubicin results in increased activity of CASP3 protein] (PMID 15755911)
- Dexamethasone inhibits the reaction [Doxorubicin results in increased cleavage of and results in increased activity of CASP3 protein] (PMID 17635642)
- Dexamethasone inhibits the reaction [TGFB1 protein results in increased activity of CASP3 protein] (PMID 10200566, 15388240)
- Dexamethasone results in increased cleavage of and results in increased activity of CASP3 protein (PMID 25447644)
- Dexamethasone results in increased expression of and results in increased cleavage of CASP3 protein (PMID 29111458)
- fludarabine inhibits the reaction [Dexamethasone results in increased cleavage of CASP3 protein] (PMID 30506661)
- Mifepristone inhibits the reaction [Dexamethasone inhibits the reaction [Arsanilic Acid results in increased cleavage of CASP3 protein]] (PMID 30628712)
- Mifepristone inhibits the reaction [Dexamethasone inhibits the reaction [Arsanilic Acid results in increased expression of CASP3 mRNA]] (PMID 30628712)
- Ubiquinone inhibits the reaction [Dexamethasone results in increased activity of CASP3 protein] (PMID 35866224)
- Dexamethasone inhibits the reaction [TGFB1 protein results in increased activity of CASP7 protein] (PMID 15388240)
- Dexamethasone inhibits the reaction [TGFB1 protein results in increased activity of CASP8 protein] (PMID 15388240)
- Dexamethasone inhibits the reaction [TGFB1 protein results in increased activity of CASP9 protein] (PMID 15388240)
- fludarabine inhibits the reaction [Dexamethasone results in increased cleavage of CASP9 protein] (PMID 30506661)
- [Dexamethasone co-treated with ciprofibrate] results in increased expression of CAT protein (PMID 15965953)
- Dexamethasone inhibits the reaction [Lipopolysaccharides results in decreased expression of CAT protein] (PMID 26360969)
- Dexamethasone inhibits the reaction [Oleic Acid results in increased activity of CAT protein] (PMID 37696682)
- Testosterone inhibits the reaction [Dexamethasone results in decreased expression of CCKBR mRNA] (PMID 20032058)
- Dexamethasone inhibits the reaction [IL1B protein results in increased expression of CCL2 mRNA] (PMID 25851902)
- Dexamethasone inhibits the reaction [IL1B protein results in increased secretion of CCL2 protein] (PMID 25851902)
- Dexamethasone inhibits the reaction [IL1B protein results in increased expression of CCL20 mRNA] (PMID 25851902)
- Dexamethasone inhibits the reaction [IL1B protein results in increased secretion of CCL20 protein] (PMID 25851902)
- Dexamethasone inhibits the reaction [[Calcimycin co-treated with CCL5 protein] results in increased secretion of Leukotriene B4] (PMID 18083043)
- Testosterone inhibits the reaction [Dexamethasone results in decreased expression of CCNB1 mRNA] (PMID 20032058)
- [1-Methyl-3-isobutylxanthine co-treated with Dexamethasone co-treated with INS protein] inhibits the reaction [TGFB1 protein results in increased expression of CCND1 protein] (PMID 29535048)
- benzyloxycarbonylleucyl-leucyl-leucine aldehyde inhibits the reaction [Dexamethasone results in increased degradation of CCND1 protein] (PMID 16707792)
- Testosterone inhibits the reaction [Dexamethasone results in decreased expression of CCND1 mRNA] (PMID 20032058)
- Testosterone inhibits the reaction [Dexamethasone results in increased expression of CD24 mRNA] (PMID 20032058)
- Dexamethasone inhibits the reaction [Freund's Adjuvant results in increased expression of CD36 mRNA] (PMID 21149847)
- Testosterone inhibits the reaction [Dexamethasone results in increased expression of CD36 mRNA] (PMID 20032058)
- Testosterone inhibits the reaction [Dexamethasone results in decreased expression of CDCA7 mRNA] (PMID 20032058)
- Testosterone inhibits the reaction [Dexamethasone results in decreased expression of CDH13 mRNA] (PMID 20032058)
- Dexamethasone inhibits the reaction [CDK2 protein results in increased phosphorylation of RB1 protein] (PMID 9442036)
- Testosterone inhibits the reaction [Dexamethasone results in increased expression of CDKN1A mRNA] (PMID 20032058)
- Dexamethasone inhibits the reaction [FOXL2 protein binds to CDKN1B promoter] (PMID 34537908)
- [Polyribonucleotides results in decreased expression of MIR17 mRNA] inhibits the reaction [Dexamethasone results in decreased expression of CDKN1B mRNA] (PMID 34537908)
- [Polyribonucleotides results in decreased expression of MIR17 mRNA] inhibits the reaction [Dexamethasone results in decreased expression of CDKN1B protein] (PMID 34537908)
- Testosterone inhibits the reaction [Dexamethasone results in decreased expression of CDKN3 mRNA] (PMID 20032058)
- [Lithium Chloride co-treated with Pilocarpine] affects the reaction [Dexamethasone results in increased expression of CEBPA mRNA] (PMID 32494933)
- 2-amino-4-(3,4-(methylenedioxy)benzylamino)-6-(3-methoxyphenyl)pyrimidine inhibits the reaction [Dexamethasone results in increased expression of CEBPB mRNA] (PMID 20501703)
- CEBPB protein inhibits the reaction [PPARA protein inhibits the reaction [Dexamethasone results in increased expression of ORM1 mRNA]] (PMID 15661831)
- [Dexamethasone co-treated with oltipraz] results in increased activity of CEBPB protein (PMID 15870285)
- Dexamethasone inhibits the reaction [CEBPB protein results in increased expression of GSTA2 mRNA] (PMID 15870285)
- Dexamethasone results in increased localization of and results in increased activity of CEBPB protein (PMID 15870285)
- Quercetin promotes the reaction [Dexamethasone results in increased expression of CEBPB protein] (PMID 20501703)
- Testosterone inhibits the reaction [Dexamethasone results in increased expression of CEBPB mRNA] (PMID 20032058)
- Testosterone inhibits the reaction [Dexamethasone results in increased expression of CEBPD mRNA] (PMID 20032058)
- Dexamethasone promotes the reaction [CES2 protein results in increased hydrolysis of Methylprednisolone Hemisuccinate] (PMID 15794950)
- Testosterone inhibits the reaction [Dexamethasone results in increased expression of CHRND mRNA] (PMID 20032058)
- Testosterone inhibits the reaction [Dexamethasone results in decreased expression of CIB2 mRNA] (PMID 20032058)
- Testosterone inhibits the reaction [Dexamethasone results in increased expression of CIDEA mRNA] (PMID 20032058)
- Dexamethasone inhibits the reaction [Hydrogen Sulfide results in decreased expression of CLDN5 protein] (PMID 28741371, 32404561)
- Testosterone inhibits the reaction [Dexamethasone results in decreased expression of CLN6 mRNA] (PMID 20032058)
- Testosterone inhibits the reaction [Dexamethasone results in decreased expression of CLU mRNA] (PMID 20032058)
- Testosterone inhibits the reaction [Dexamethasone results in increased expression of CNKSR1 mRNA] (PMID 20032058)
- Testosterone inhibits the reaction [Dexamethasone results in decreased expression of CNTN1 mRNA] (PMID 20032058)
- Testosterone inhibits the reaction [Dexamethasone results in decreased expression of COL15A1 mRNA] (PMID 20032058)
- [1-Methyl-3-isobutylxanthine co-treated with Dexamethasone co-treated with INS protein] inhibits the reaction [TGFB1 protein results in increased expression of COL1A1 mRNA] (PMID 26739621)
- [1-Methyl-3-isobutylxanthine co-treated with Dexamethasone co-treated with INS protein] inhibits the reaction [TGFB1 protein results in increased expression of COL1A1 protein] (PMID 26739621, 29535048)
- Atorvastatin inhibits the reaction [Dexamethasone results in decreased expression of COL1A1 mRNA] (PMID 38971901)
- PTPN1 protein inhibits the reaction [[1-Methyl-3-isobutylxanthine co-treated with Dexamethasone co-treated with INS protein] inhibits the reaction [TGFB1 protein results in increased expression of COL1A1 mRNA]] (PMID 26739621)
- PTPN1 protein inhibits the reaction [[1-Methyl-3-isobutylxanthine co-treated with Dexamethasone co-treated with INS protein] inhibits the reaction [TGFB1 protein results in increased expression of COL1A1 protein]] (PMID 26739621)
- SENP2 protein promotes the reaction [[1-Methyl-3-isobutylxanthine co-treated with Dexamethasone co-treated with INS protein] inhibits the reaction [TGFB1 protein results in increased expression of COL1A1 protein]] (PMID 29535048)
- Dexamethasone inhibits the reaction [[COL2A1 protein co-treated with Freund's Adjuvant] results in decreased abundance of Amino Acids] (PMID 24709313)
- Dexamethasone inhibits the reaction [[COL2A1 protein co-treated with Freund's Adjuvant] results in decreased abundance of Pantothenic Acid] (PMID 24709313)
- Dexamethasone inhibits the reaction [[COL2A1 protein co-treated with Freund's Adjuvant] results in decreased abundance of phenylpyruvic acid] (PMID 24709313)
- Dexamethasone inhibits the reaction [[COL2A1 protein co-treated with Freund's Adjuvant] results in increased abundance of Amino Acids] (PMID 24709313)
- Dexamethasone inhibits the reaction [[COL2A1 protein co-treated with Freund's Adjuvant] results in increased abundance of Carnitine] (PMID 24709313)
- Dexamethasone inhibits the reaction [[COL2A1 protein co-treated with Freund's Adjuvant] results in increased abundance of Citric Acid] (PMID 24709313)
- Dexamethasone inhibits the reaction [[COL2A1 protein co-treated with Freund's Adjuvant] results in increased abundance of Creatine] (PMID 24709313)
- Dexamethasone inhibits the reaction [[COL2A1 protein co-treated with Freund's Adjuvant] results in increased abundance of Creatinine] (PMID 24709313)
- Dexamethasone inhibits the reaction [[COL2A1 protein co-treated with Freund's Adjuvant] results in increased abundance of phenylacetylglycine] (PMID 24709313)
- Dexamethasone inhibits the reaction [[COL2A1 protein co-treated with Freund's Adjuvant] results in increased abundance of Succinic Acid] (PMID 24709313)
- Dexamethasone inhibits the reaction [[COL2A1 protein co-treated with Freund's Adjuvant] results in increased abundance of Uric Acid] (PMID 24709313)
- Dexamethasone inhibits the reaction [[COL2A1 protein co-treated with Freund's Adjuvant] results in increased abundance of Uridine] (PMID 24709313)
- Dexamethasone inhibits the reaction [[COL2A1 protein co-treated with Freund's Adjuvant] results in increased secretion of IL1B protein] (PMID 24709313)
- Testosterone inhibits the reaction [Dexamethasone results in decreased expression of COL3A1 mRNA] (PMID 20032058)
- Testosterone inhibits the reaction [Dexamethasone results in decreased expression of COL5A1 mRNA] (PMID 20032058)
- Testosterone inhibits the reaction [Dexamethasone results in decreased expression of COL5A2 mRNA] (PMID 20032058)
- Testosterone inhibits the reaction [Dexamethasone results in decreased expression of COL5A3 mRNA] (PMID 20032058)
- Testosterone inhibits the reaction [Dexamethasone results in decreased expression of COL6A3 mRNA] (PMID 20032058)
- Testosterone inhibits the reaction [Dexamethasone results in increased expression of COMT mRNA] (PMID 20032058)
- Testosterone inhibits the reaction [Dexamethasone results in decreased expression of COPB2 mRNA] (PMID 20032058)
- Testosterone inhibits the reaction [Dexamethasone results in increased expression of CP mRNA] (PMID 20032058)
- Testosterone inhibits the reaction [Dexamethasone results in decreased expression of CPA1 mRNA] (PMID 20032058)
- Testosterone inhibits the reaction [Dexamethasone results in decreased expression of CPE mRNA] (PMID 20032058)
- [Dexamethasone co-treated with Cyclic AMP] results in increased phosphorylation of CREB1 protein (PMID 22676303)
- Testosterone inhibits the reaction [Dexamethasone results in increased expression of CREG mRNA] (PMID 20032058)
- Testosterone inhibits the reaction [Dexamethasone results in decreased expression of CRISP1 mRNA] (PMID 20032058)
- Dexamethasone promotes the reaction [Losartan inhibits the reaction [Tobacco Smoke Pollution results in increased expression of CRP protein]] (PMID 32812458)
- [[Dexamethasone co-treated with Spironolactone] results in increased abundance of Glucocorticoids] which results in increased activity of CS protein (PMID 1328298)
- Testosterone inhibits the reaction [Dexamethasone results in increased expression of CSRP3 mRNA] (PMID 20032058)
- [1-Methyl-3-isobutylxanthine co-treated with Dexamethasone co-treated with INS protein] inhibits the reaction [TGFB1 protein results in increased expression of CTNNB1 protein] (PMID 29535048)
- Atorvastatin inhibits the reaction [Dexamethasone results in decreased expression of CTNNB1 mRNA] (PMID 38971901)
- Dexamethasone inhibits the reaction [2-amino-4-(3,4-(methylenedioxy)benzylamino)-6-(3-methoxyphenyl)pyrimidine results in increased expression of CTNNB1 mRNA] (PMID 20501703)
- Dexamethasone results in decreased expression of and results in increased phosphorylation of CTNNB1 protein (PMID 20501703)
- Quercetin promotes the reaction [Dexamethasone results in decreased expression of CTNNB1 mRNA] (PMID 20501703)
- Quercetin promotes the reaction [Dexamethasone results in decreased expression of CTNNB1 protein] (PMID 20501703)
- Testosterone inhibits the reaction [Dexamethasone results in increased expression of CTSL mRNA] (PMID 20032058)
- Dexamethasone inhibits the reaction [Freund's Adjuvant results in increased expression of CXCL1 mRNA] (PMID 21149847)
- Dexamethasone inhibits the reaction [Ozone results in increased expression of CXCL1 mRNA] (PMID 8603703)
- Dexamethasone promotes the reaction [1-Naphthylisothiocyanate results in increased expression of CXCL1 mRNA] (PMID 18590720)
- Dexamethasone inhibits the reaction [Ozone results in increased expression of CXCL2 mRNA] (PMID 7737418)
- Dexamethasone promotes the reaction [1-Naphthylisothiocyanate results in increased expression of CXCL2 mRNA] (PMID 18590720)
- Dexamethasone inhibits the reaction [Oleic Acid results in increased expression of CXCL8 protein] (PMID 37696682)
- [Dexamethasone co-treated with Dibutyl Phthalate] results in decreased expression of CYP11A1 mRNA (PMID 22615892)
- [Dexamethasone co-treated with Dibutyl Phthalate] results in decreased expression of CYP17A1 mRNA (PMID 22615892)
- Dexamethasone promotes the reaction [benz(a)anthracene results in increased activity of CYP1A1 protein] (PMID 7587946)
- Dexamethasone promotes the reaction [benz(a)anthracene results in increased expression of CYP1A1 mRNA] (PMID 2916850, 7587946)
- Dexamethasone promotes the reaction [Methylcholanthrene results in increased activity of CYP1A1 protein] (PMID 15620718)
- Dexamethasone promotes the reaction [Tetrachlorodibenzodioxin results in increased activity of CYP1A1 protein] (PMID 17690134, 7587946)
- Dexamethasone promotes the reaction [Tetrachlorodibenzodioxin results in increased expression of CYP1A1 mRNA] (PMID 14691211, 17690134)
- Mifepristone inhibits the reaction [Dexamethasone promotes the reaction [benz(a)anthracene results in increased activity of CYP1A1 protein]] (PMID 7587946)
- Mifepristone inhibits the reaction [Dexamethasone promotes the reaction [Tetrachlorodibenzodioxin results in increased activity of CYP1A1 protein]] (PMID 17690134)
- Mifepristone inhibits the reaction [Dexamethasone promotes the reaction [Tetrachlorodibenzodioxin results in increased expression of CYP1A1 mRNA]] (PMID 17690134)
- NR3C1 protein promotes the reaction [Dexamethasone promotes the reaction [benz(a)anthracene results in increased expression of CYP1A1 mRNA]] (PMID 2916850)
- Dexamethasone promotes the reaction [Tetrachlorodibenzodioxin results in increased expression of CYP1A2 mRNA] (PMID 17690134)
- Mifepristone inhibits the reaction [Dexamethasone promotes the reaction [Tetrachlorodibenzodioxin results in increased expression of CYP1A2 mRNA]] (PMID 17690134)
- Dexamethasone inhibits the reaction [Tetrachlorodibenzodioxin results in increased expression of CYP1B1 mRNA] (PMID 9804617)
- Dexamethasone inhibits the reaction [Tetrachlorodibenzodioxin results in increased expression of CYP1B1 protein] (PMID 9804617)
- Dexamethasone promotes the reaction [Tetrachlorodibenzodioxin results in increased expression of CYP1B1 mRNA] (PMID 17690134)
- Mifepristone inhibits the reaction [Dexamethasone inhibits the reaction [Tetrachlorodibenzodioxin results in increased expression of CYP1B1 mRNA]] (PMID 9804617)
- Mifepristone inhibits the reaction [Dexamethasone promotes the reaction [Tetrachlorodibenzodioxin results in increased expression of CYP1B1 mRNA]] (PMID 17690134)
- Dexamethasone inhibits the reaction [2,4,5,2',4',5'-hexachlorobiphenyl results in increased expression of CYP2B1 mRNA] (PMID 23770461)
- Dexamethasone inhibits the reaction [2,5,2',5'-tetrachlorobiphenyl results in increased expression of CYP2B1 mRNA] (PMID 23770461)
- Dexamethasone inhibits the reaction [Phenobarbital results in increased expression of CYP2B1 mRNA] (PMID 23770461)
- Dexamethasone promotes the reaction [CYP2B1 protein results in increased oxidation of Thiotepa] (PMID 2105156)
- Dexamethasone inhibits the reaction [Freund's Adjuvant results in decreased expression of CYP2C19 mRNA] (PMID 21149847)
- 2-amino-4-(3,4-(methylenedioxy)benzylamino)-6-(3-methoxyphenyl)pyrimidine inhibits the reaction [Dexamethasone results in increased expression of CYP2E1 mRNA] (PMID 20501703)
- Quercetin promotes the reaction [Dexamethasone results in increased expression of CYP2E1 mRNA] (PMID 20501703)
- Quercetin promotes the reaction [Dexamethasone results in increased expression of CYP2E1 protein] (PMID 20501703)
- Plant Preparations promotes the reaction [Dexamethasone results in increased expression of CYP3A2 mRNA] (PMID 21084653)
- benzyloxycarbonylleucyl-leucyl-leucine aldehyde inhibits the reaction [Dexamethasone results in increased expression of CYP3A23-3A1 mRNA] (PMID 17083955)
- benzyloxycarbonylleucyl-leucyl-leucine aldehyde inhibits the reaction [Dexamethasone results in increased expression of CYP3A23-3A1 protein] (PMID 17083955)
- Dexamethasone promotes the reaction [fenvalerate results in increased expression of CYP3A23-3A1 mRNA] (PMID 20599767)
- Dexamethasone results in increased expression of and results in increased activity of CYP3A23-3A1 protein (PMID 19788401, 26827781)
- diphenyleneiodonium inhibits the reaction [Dexamethasone results in increased activity of CYP3A23-3A1 protein] (PMID 26880746)
- fenvalerate promotes the reaction [Dexamethasone results in increased expression of CYP3A23-3A1 mRNA] (PMID 20599767)
- lactacystin inhibits the reaction [Dexamethasone results in increased expression of CYP3A23-3A1 protein] (PMID 17083955)
- NR1I2 gene mutant form inhibits the reaction [Dexamethasone results in increased expression of CYP3A23-3A1 mRNA] (PMID 23770461)
- NR1I2 protein promotes the reaction [Dexamethasone results in increased expression of CYP3A23-3A1 mRNA] (PMID 11752103)
- Plant Preparations promotes the reaction [Dexamethasone results in increased expression of CYP3A23-3A1 mRNA] (PMID 21084653)
- sodium arsenite inhibits the reaction [Dexamethasone results in increased expression of CYP3A23-3A1 mRNA] (PMID 10329507)
- sodium arsenite inhibits the reaction [Dexamethasone results in increased expression of CYP3A23-3A1 protein] (PMID 17083955)
- [Bupivacaine co-treated with Tetrodotoxin co-treated with Dexamethasone] results in decreased expression of CYP3A9 mRNA (PMID 22341215)
- Dexamethasone inhibits the reaction [Atrazine results in decreased expression of DBH protein] (PMID 14550852)
- Dexamethasone inhibits the reaction [Simazine results in decreased expression of DBH protein] (PMID 14550852)
- Testosterone inhibits the reaction [Dexamethasone results in decreased expression of DBH mRNA] (PMID 20032058)
- Mifepristone inhibits the reaction [Dexamethasone results in increased expression of DDIT4 mRNA] (PMID 20032058)
- Testosterone inhibits the reaction [Dexamethasone results in increased expression of DDIT4 mRNA] (PMID 20032058)
- Testosterone inhibits the reaction [Dexamethasone results in increased expression of DDIT4 protein] (PMID 20032058)
- Testosterone inhibits the reaction [Dexamethasone results in decreased expression of DEGS1 mRNA] (PMID 20032058)
- Testosterone inhibits the reaction [Dexamethasone results in increased expression of DGAT2 mRNA] (PMID 20032058)
- Dexamethasone promotes the reaction [nitrofen results in increased expression of EDNRB mRNA] (PMID 10693666)
- Dexamethasone inhibits the reaction [EGF protein results in increased expression of FOS mRNA] (PMID 7705776)
- Dexamethasone inhibits the reaction [EGF protein results in increased expression of MT1A mRNA] (PMID 7705776)
- Dexamethasone promotes the reaction [[EGF protein co-treated with Estradiol] results in increased expression of FOS mRNA] (PMID 12632255)
- Dexamethasone results in decreased phosphorylation of and results in decreased activity of EGFR protein (PMID 15556944)
- Dexamethasone promotes the reaction [1-Naphthylisothiocyanate results in increased expression of EGR1 mRNA] (PMID 18590720)
- Dexamethasone promotes the reaction [EGR1 protein results in increased expression of PNMT mRNA] (PMID 8063705)
- Testosterone inhibits the reaction [Dexamethasone results in increased expression of EIF4EBP1 mRNA] (PMID 20032058)
- Testosterone inhibits the reaction [Dexamethasone results in increased expression of EIF4EBP1 protein] (PMID 20032058)
- Testosterone inhibits the reaction [Dexamethasone results in increased expression of EIF4G3 mRNA] (PMID 20032058)
- [Bupivacaine co-treated with Tetrodotoxin co-treated with Dexamethasone] results in decreased expression of ENTPD4 mRNA (PMID 22341215)
- Dexamethasone promotes the reaction [EP300 protein binds to SULT1A1 promoter] (PMID 22465009)
- Dexamethasone promotes the reaction [NR3C2 protein promotes the reaction [EP300 protein binds to TBX2 promoter]] (PMID 36790081)
- EP300 protein promotes the reaction [Dexamethasone results in increased expression of UCP3 mRNA] (PMID 17884810)
- Mifepristone inhibits the reaction [Dexamethasone results in increased expression of EP300 mRNA] (PMID 32494933)
- SIRT1 protein inhibits the reaction [EP300 protein promotes the reaction [Dexamethasone results in increased expression of UCP3 mRNA]] (PMID 17884810)
- Testosterone inhibits the reaction [Dexamethasone results in decreased expression of EPHA7 mRNA] (PMID 20032058)
- Dexamethasone inhibits the reaction [sephadex results in increased expression of EPX protein] (PMID 10850854)
- Dexamethasone results in increased expression of and results in increased phosphorylation of ERBB4 protein (PMID 34189720)
- Mifepristone inhibits the reaction [Dexamethasone results in increased expression of ERBB4 protein] (PMID 34189720)
- Testosterone inhibits the reaction [Dexamethasone results in decreased expression of ESPL1 mRNA] (PMID 20032058)
- Testosterone inhibits the reaction [Dexamethasone results in decreased expression of EVL mRNA] (PMID 20032058)
- Dexamethasone promotes the reaction [F2 protein results in increased expression of F3 mRNA] (PMID 11733402)
- Mifepristone inhibits the reaction [Dexamethasone results in increased expression of F2R mRNA] (PMID 11733402)
- [INS co-treated with 1-Methyl-3-isobutylxanthine co-treated with Dexamethasone] results in increased expression of FABP4 mRNA (PMID 21350315)
- Testosterone inhibits the reaction [Dexamethasone results in increased expression of FAH mRNA] (PMID 20032058)
- Testosterone inhibits the reaction [Dexamethasone results in decreased expression of FBP2 mRNA] (PMID 20032058)
- beta-hydroxyisovaleric acid inhibits the reaction [Dexamethasone results in increased expression of FBXO32 mRNA] (PMID 24124592)
- Testosterone inhibits the reaction [Dexamethasone results in increased expression of FBXO32 mRNA] (PMID 18436443)
- Testosterone inhibits the reaction [Dexamethasone results in decreased expression of FDX1 mRNA] (PMID 20032058)
- [Ibuprofen co-treated with Dexamethasone] results in decreased expression of FGF15 mRNA (PMID 29222744)
- Dexamethasone inhibits the reaction [nitrofen results in decreased expression of FGF2 mRNA] (PMID 10646786)
- Testosterone inhibits the reaction [Dexamethasone results in decreased expression of FGFR2 mRNA] (PMID 20032058)
- Testosterone inhibits the reaction [Dexamethasone results in increased expression of FKBP5 mRNA] (PMID 20032058)
- Dexamethasone inhibits the reaction [Carbon Tetrachloride results in increased expression of FN1 protein] (PMID 15030980)
- Dexamethasone inhibits the reaction [Colforsin results in increased expression of FOS protein] (PMID 11113530)
- Dexamethasone inhibits the reaction [Tetradecanoylphorbol Acetate results in increased expression of FOSL1 protein] (PMID 11113530)
- Testosterone inhibits the reaction [Dexamethasone results in decreased expression of FOXG1 mRNA] (PMID 20032058)
- [Polyribonucleotides results in decreased expression of MIR17 mRNA] inhibits the reaction [Dexamethasone results in decreased expression of FOXL2 mRNA] (PMID 34537908)
- [Polyribonucleotides results in decreased expression of MIR17 mRNA] inhibits the reaction [Dexamethasone results in decreased expression of FOXL2 protein] (PMID 34537908)
- 4-(4-fluorophenyl)-2-(4-hydroxyphenyl)-5-(4-pyridyl)imidazole inhibits the reaction [Dexamethasone affects the localization of FOXO1 protein] (PMID 20181797)
- Dexamethasone affects the localization of [MAPK14 protein modified form binds to FOXO1 protein] (PMID 20181797)
- Dexamethasone inhibits the reaction [Hydrogen Sulfide results in decreased phosphorylation of FOXO1 protein] (PMID 28741371)
- Dexamethasone inhibits the reaction [YWHAH protein binds to FOXO1 protein] (PMID 20181797)
- Dexamethasone promotes the reaction [FOXO1 protein binds to SIRT1 protein] (PMID 20181797)
- [Dexamethasone promotes the reaction [FOXO1 protein binds to SIRT1 protein]] which results in decreased acetylation of FOXO1 protein (PMID 20181797)
- Dexamethasone promotes the reaction [MAPK14 protein modified form binds to FOXO1 protein] (PMID 20181797)
- INS1 protein inhibits the reaction [Dexamethasone affects the localization of FOXO1 protein] (PMID 20181797)
- INS1 protein inhibits the reaction [Dexamethasone inhibits the reaction [YWHAH protein binds to FOXO1 protein]] (PMID 20181797)
